Ascorbate and aldarate metabolism in Escherichia coli
Subsystem of Kim2021 - Development of a Genome-Scale Metabolic Model and Phenome Analysis of the Probiotic Escherichia coli Strain Nissle 1917 (BioModels BIOMD0000001062), a genome-scale metabolic model of Escherichia coli. It holds 10 reactions and 14 genes.
The model assigns no subsystems; reactions are grouped by the KEGG pathway of their KEGG reaction, so a group may be only a fragment of its pathway.

1. 2,3 dioxo-L-gulonate reductase (DOGULNR), EC 1.1.1.130
   2,3-Dioxo-L-gulonate + H+ + NADH -> 3-Dehydro-L-gulonate + NAD+  (cytosol)
   Genes: yiaK

2. 3-keto-L-gulonate kinase (3KGK), EC 2.7.1.53
   3-Dehydro-L-gulonate + ATP -> 3-keto-L-gulonate-6-phosphate + ADP + H+  (cytosol)
   Genes: lyxK

3. 3-keto-L-gulonate 6-phosphate decarboxylase (KG6PDC), EC 4.1.1.85
   3-keto-L-gulonate-6-phosphate + H+ -> L-Xylulose 5-phosphate + CO2  (cytosol)
   Genes: ulaD or sgbH

4. L-xylulose 5-phosphate 3-epimerase (X5PL3E), EC 5.-.-.-, 5.1.3.22
   L-Xylulose 5-phosphate -> L-Ribulose 5-phosphate  (cytosol)
   Genes: ulaE or sgbU

5. L-ribulose-phosphate 4-epimerase (RBP4E), EC 5.1.3.4
   L-Ribulose 5-phosphate <-> D-Xylulose 5-phosphate  (cytosol)
   Genes: araD or ulaF or sgbE

6. L-ascorbate 6-phosphate lactonase (ASCBPL), EC 3.1.1.-
   L-ascorbate-6-phosphate + H2O -> 3-keto-L-gulonate-6-phosphate + H+  (cytosol)
   Genes: ulaG

7. UDPglucose 6-dehydrogenase (UDPGD), EC 1.1.1.22
   H2O + 2 NAD+ + UDPglucose -> UDP-D-glucuronate + 3 H+ + 2 NADH  (cytosol)
   Genes: ugd

8. Glucarate dehydratase (GLCRD), EC 4.2.1.40
   D-Glucarate -> 5-Dehydro-4-deoxy-D-glucarate + H2O  (cytosol)
   Genes: gudX

9. 5-dehydro-4-deoxyglucarate aldolase (GLCRAL), EC 4.1.2.20
   5-Dehydro-4-deoxy-D-glucarate -> 2-Hydroxy-3-oxopropanoate + Pyruvate  (cytosol)
   Genes: garL

10. Galactarate dehydratase (GALCTD), EC 4.2.1.42
   D-Galactarate -> 5-Dehydro-4-deoxy-D-glucarate + H2O  (cytosol)
   Genes: garD